Pathway: L-methionine biosynthesis via salvage pathway
Organism: Xanthomonas campestris pv. campestris (strain ATCC 33913 / DSM 3586 / NCPPB 528 / LMG 568 / P 25)

Class: Amino-acid biosynthesis

Sub-pathway: L-methionine from S-methyl-5-thio-alpha-D-ribose 1-phosphate
Step 1 of 6: Methylthioribose-1-phosphate isomerase, gene mtnA (XCC1573), UniProt Q8PAB2, EC 5.3.1.23
  5-(methylsulfanyl)-alpha-D-ribose 1-phosphate = 5-(methylsulfanyl)-D-ribulose 1-phosphate [RHEA:19989]
  Function: Catalyzes the interconversion of methylthioribose-1-phosphate (MTR-1-P) into methylthioribulose-1-phosphate (MTRu-1-P).
  Evidence for the pathway: by sequence model
Step 2 of 6: Methylthioribulose-1-phosphate dehydratase, gene mtnB (XCC1820), UniProt Q8P9N3, EC 4.2.1.109
  5-(methylsulfanyl)-D-ribulose 1-phosphate = 5-methylsulfanyl-2,3-dioxopentyl phosphate + H2O [RHEA:15549]
  Cofactors: Zn(2+)
  Evidence for the pathway: by sequence model
Step 3 of 6: Enolase-phosphatase E1, gene mtnC (XCC1818), UniProt Q8P9N5, EC 3.1.3.77
  5-methylsulfanyl-2,3-dioxopentyl phosphate + H2O = 1,2-dihydroxy-5-(methylsulfanyl)pent-1-en-3-one + phosphate [RHEA:21700]
  Cofactors: Mg(2+)
  Function: Bifunctional enzyme that catalyzes the enolization of 2,3-diketo-5-methylthiopentyl-1-phosphate (DK-MTP-1-P) into the intermediate 2-hydroxy-3-keto-5-methylthiopentenyl-1-phosphate (HK-MTPenyl-1-P), which is then dephosphorylated to form the acireductone 1,2-dihydroxy-3-keto-5-methylthiopentene (DHK-MTPene).
  Evidence for the pathway: by sequence model
Step 4 of 6: Enolase-phosphatase E1, gene mtnC (XCC1818), UniProt Q8P9N5, EC 3.1.3.77
  5-methylsulfanyl-2,3-dioxopentyl phosphate + H2O = 1,2-dihydroxy-5-(methylsulfanyl)pent-1-en-3-one + phosphate [RHEA:21700]
  Cofactors: Mg(2+)
  Evidence for the pathway: by sequence model
Step 5 of 6: Acireductone dioxygenase, gene mtnD (XCC1819), UniProt Q8P9N4, EC 1.13.11.54, 1.13.11.53
  1,2-dihydroxy-5-(methylsulfanyl)pent-1-en-3-one + O2 = 3-(methylsulfanyl)propanoate + CO + formate + 2 H(+) [RHEA:14161]
  1,2-dihydroxy-5-(methylsulfanyl)pent-1-en-3-one + O2 = 4-methylsulfanyl-2-oxobutanoate + formate + 2 H(+) [RHEA:24504]
  Cofactors: Fe(2+), Ni(2+)
  Function: Catalyzes 2 different reactions between oxygen and the acireductone 1,2-dihydroxy-3-keto-5-methylthiopentene (DHK-MTPene) depending upon the metal bound in the active site. Fe-containing acireductone dioxygenase (Fe-ARD) produces formate and 2-keto-4-methylthiobutyrate (KMTB), the alpha-ketoacid precursor of methionine in the methionine recycle pathway. Ni-containing acireductone dioxygenase (Ni-ARD) produces methylthiopropionate, carbon monoxide and formate, and does not lie on the methionine recycle pathway.
  Evidence for the pathway: by sequence model
